Pazopanib Action Pathway (SMP0126899, PW128514)

Organism: Homo sapiens
Category: Metabolite Pathway / Drug Action

Summary
Pazopanib is an antineoplastic agent utilized for treating advanced renal cell cancer and advanced soft tissue sarcoma in patients who have undergone prior chemotherapy. This small molecule functions as an inhibitor of multiple protein tyrosine kinases, demonstrating potential antineoplastic activity. By targeting vascular endothelial growth factor receptors (VEGFR-1, -2, -3), platelet-derived growth factor receptors (PDGFR-alpha, PDGFR-beta), and c-kit, which are integral to the angiogenesis pathway, pazopanib hinders tumor blood vessel formation, ultimately impeding tumor survival and growth. Notably, it achieves steady-state concentrations conducive to maximal inhibition of VEGFR2 phosphorylation and exhibits anti-tumor effects, leading to a reduction in tumor blood flow, increased tumor apoptosis, inhibited growth, and hypoxia in cancer cells. Although absorption is slow and incomplete, with nonlinear tendencies over a dose range of 50-2000 mg, pazopanib's potency in targeting key receptors underscores its significance as a therapeutic option for patients with advanced renal cell cancer and advanced soft tissue sarcoma.

Proteins
Antithrombin-III (SERPINC1, P01008); Coagulation factor X (F10, P00742); Prothrombin (F2, P00734); Fibrinogen alpha chain (FGA, P02671); Fibrinogen beta chain (FGB, P02675); Fibrinogen gamma chain (FGG, P02679)

Compounds and other labels in the diagram
Calcium; Inhibition

References
PMID 6688357, PMID 2990550, PMID 14702039, PMID 6298709, PMID 6572945, PMID 8476848, PMID 1902434, PMID 3768336